ARG3 (SGD:S000003624)
Organism: Saccharomyces cerevisiae S288C
Type: Gene Ontology causal activity model

Annotated activities:
- ARG3 acts in L-arginine biosynthetic process [mutant phenotype: PMID 2897249]
- ARG3 has ornithine carbamoyltransferase activity [direct assay: PMID 7029528]
Other statements:
- ARG3 (located in cytosol) [direct assay: PMID 205532]